Ligand: Cd200
Organism: Mus musculus
Protein name: OX-2 membrane glycoprotein

Receptors in cell-cell communication lists:
Cd200r1 (Cell surface glycoprotein CD200 receptor 1): listed by CellChatDB v2, CellTalkDB, ConnectomeDB2025, LIANA mouse consensus, NicheNet v1; CD200 signalling; cell-cell contact; predicted; PMID 15187158, 30777093, 22020332, 23602662, 23691022
Cd200r2: listed by CellChatDB v2, CellTalkDB, ConnectomeDB2025, LIANA mouse consensus; CD200 signalling; cell-cell contact; KEGG: mmu04514; PMID 23691022, 15187158
Cd200r4 (Cell surface glycoprotein CD200 receptor 4): listed by CellChatDB v2, ConnectomeDB2025, LIANA mouse consensus, NicheNet v1; CD200 signalling; cell-cell contact; KEGG: mmu04514; predicted; PMID 15187158, 19283782
Cd200r3 (Cell surface glycoprotein CD200 receptor 3): listed by CellChatDB v2, ConnectomeDB2025; CD200 signalling; cell-cell contact; PMID 22020332, 15187158
Cd200r1l (Cell surface glycoprotein CD200 receptor 2): listed by CellChatDB v2; CD200 signalling; cell-cell contact; PMID 22020332
Hcrtr2 (Orexin receptor type 2): listed by NicheNet v1; predicted